# RCN1 protein (gene RCN1, UniProt A4IF88, BMDBP02764)

Organism: Bos taurus
Type: enzyme
General function: Involved in calcium ion binding

## Associated metabolites
Calcium